Gene cluster studied by experiment.
Organism: Acidiphilium rubrum
Genome: FJ940773.1 , 107-16155
Loci: manC-manB-wzm-wzt-orf5-orf6-gmd-rmd-orf9-orf10-gne-galF
Evidence: sequence homology analysis
PMID: 30385338

Genes in order:

manC, 108-1523 (+): signal transduction protein, AraC_binding
manB, 1543-2916 (+)
wzm, 2920-3714 (+): transporter, TC 3.A.1.103.6
wzt, 3716-5017 (+): transporter, TC 3.A.1.103.6
wejH, 5039-7219 (+): signal transduction protein, Pkinase
wejI, 7230-9725 (+): CAZyme, GT4
gmd, 9857-10891 (+)
rmd, 10891-11793 (+)
wejJ, 11793-12929 (+): CAZyme, GT4
wejK, 12935-14047 (+): CAZyme, GT4
wejL, 14094-15254 (+)
wejM, 15238-16155 (+)

The entry described above is O-antigen biosynthesis locus of Acidiphilium rubrum (PUL0131).